3-(aryl)acryloyl-CoA:(R)-3-(aryl)lactate CoA-transferase
Rhea reaction RHEA:59252

Enzyme classification: EC 2.8.3.17, 3-(aryl)acryloyl-CoA:(R)-3-(aryl)lactate CoA-transferase
Equation: (R)-3-(indol-3-yl)lactate + (E)-3-(indol-3-yl)acryloyl-CoA = (R)-3-(indol-3-yl)lactoyl-CoA + (E)-3-(indol-3-yl)acrylate
Left side:
- (R)-3-(indol-3-yl)lactate [(R)-indole-3-lactate]: CHEBI:55529; formula C11H10NO3, charge -1; SMILES O=C([O-])[C@H](O)Cc1c[nH]c2ccccc12
- (E)-3-(indol-3-yl)acryloyl-CoA [(E)-3-(indol-3-yl)acryloyl-CoA(4−)]: CHEBI:143009; formula C32H39N8O17P3S, charge -4; SMILES CC(C)(COP(=O)([O-])OP(=O)([O-])OC[C@H]1O[C@@H](n2cnc3c(N)ncnc32)[C@H](O)[C@@H]1OP(=O)([O-])[O-])[C@@H](O)C(=O)NCCC(=O)NCCSC(=O)/C=C/c1c[nH]c2ccccc12
Right side:
- (R)-3-(indol-3-yl)lactoyl-CoA [(R)-3-(indol-3-yl)lactoyl-CoA(4−)]: CHEBI:143008; formula C32H41N8O18P3S, charge -4; SMILES CC(C)(COP(=O)([O-])OP(=O)([O-])OC[C@H]1O[C@@H](n2cnc3c(N)ncnc32)[C@H](O)[C@@H]1OP(=O)([O-])[O-])[C@@H](O)C(=O)NCCC(=O)NCCSC(=O)[C@H](O)Cc1c[nH]c2ccccc12
- (E)-3-(indol-3-yl)acrylate [(E)-3-(indol-3-yl)acrylate(1−)]: CHEBI:131929; formula C11H8NO2, charge -1; SMILES O=C([O-])/C=C/c1c[nH]c2ccccc12
Reaction SMILES (left to right): O=C([O-])[C@H](O)CC1=CNC2=C1C=CC=C2.CC(C)(COP(=O)([O-])OP(=O)([O-])OC[C@H]1O[C@@H](N2C=NC3=C2N=CN=C3N)[C@H](O)[C@@H]1OP(=O)([O-])[O-])[C@@H](O)C(=O)NCCC(=O)NCCSC(=O)/C=C/C1=C/NC2=CC=CC=C21>>CC(C)(COP(=O)([O-])OP(=O)([O-])OC[C@H]1O[C@@H](N2C=NC3=C2N=CN=C3N)[C@H](O)[C@@H]1OP(=O)([O-])[O-])[C@@H](O)C(=O)NCCC(=O)NCCSC(=O)[C@H](O)C/C1=C/NC2=CC=CC=C21.O=C([O-])/C=C/C1=CNC2=C1C=CC=C2
Status: approved, chemically balanced.
Cross-references: MetaCyc RXN-19895

Literature: PMID:10849007, PMID:29168502
